Curated chemical-gene interactions, Comparative Toxicogenomics Database
Organism: Acanthophis antarcticus

Effects on cell and tissue processes:
- the compound results in decreased phospholipase A2 activity (PMID 27571102)

Compound: varespladib (MeSH C117948)
